Pathway figure: Advances in the Immune Regulatory Role of Non-Coding RNAs (miRNAs and lncRNAs) in Insect-Pathogen Interactions
Paper: Advances in the Immune Regulatory Role of Non-Coding RNAs (miRNAs and lncRNAs) in Insect-Pathogen Interactions. Ulrich Aymard Ekomi Moure, et al. Front Immunol. 2022;13:856457. PMC9020863, F5

Caption: Insect immune defense modulation by lncRNAs upon microbial attacks. The fungal invasion of insects induced alteration of a myriad of insect lncRNAs, which regulate neighboring genes in cis and trans or act by interacting with miRNAs (sponges) or being miRNA precursors. Those trans-and cis-acting predominantly activate material and energy metabolism processes and cellular and humoral immunity, hence helping in control of the infection (red). lncRNAs inhibit bacterial replication via positive regulation of the Toll pathway, the phagosome pathway, or the metabolism process. However, the latter signaling pathway required more investigation to understand how its deactivation contributes to decreased pathogen replication. Additionally, to avoid immune overactivation after bacterial invasion, insect lncRNAs decoy the critical components of the Toll pathway, lowering the expression of AMPs, thus promoting host immune response homeostasis (yellow). During the viral invasion of insects, insect lncRNAs positively trans-regulate insect genes (PI, ATG3, IBP2, PDC6, etc.) involved in cellular and humoral immune-related pathways (HPV, autophagy, apoptosis, etc.). Viral suppression is also achieved through activation of a noncanonical pathway, as an alternative to compensate the RNAi pathway failure; deployed lncRNAs inhibit both the virulence suppressor of RNAi (VSR) and the ubiquitination of cactin in the nucleus or indirectly target the transcription factor Deaf1 and the RNA polymerase II (RNAPII) for transcription of AMPs to control the viral replication (blue).
